Defective MGAT2 causes CDG-2a

Organism: Homo sapiens
Source: Reactome R-HSA-4793952

Alpha-1,6-mannosyl-glycoprotein 2-beta-N-acetylglucosaminyltransferase (MGAT2) normally catalyses the transfer of a GlcNAc moiety onto the alpha-1,6 mannose of an alpha-1,4 branch of oligomannose N-glycans to form complex N-glycans (Tan et al. 1995). Defects in MGAT2 are associated with congenital disorder of glycosylation type IIa (MGAT2-CDG, CDG-2a; MIM:212066), a multisystem disorder caused by a defect in glycoprotein biosynthesis and characterised by under-glycosylated serum glycoproteins (Tan et al. 1996, Cormier-Daire et al. 2000, Alkuraya 2010, Alazami et al. 2012). Type II CDGs refer to defects in the trimming and processing of protein-bound glycans.
PMID: 11228641, 8808595, 20684000, 7635144, 22105986

Parent pathway: Diseases associated with N-glycosylation of proteins

Steps:

Step 1: Defective MGAT2 does not transfer GlcNAc to N-glycans
Failed reaction: it does not take place, and no products form. Normal inputs: (GlcNAc)3 (Man)3 (Asn)1 + UDP-GlcNAc
Takes place in: Golgi lumen
Defective catalyst: MGAT2 mutants [Golgi membrane], lacking its normal alpha-1,6-mannosylglycoprotein 2-beta-N-acetylglucosaminyltransferase activity (EC 2.4.1.143)
Alpha-1,6-mannosyl-glycoprotein 2-beta-N-acetylglucosaminyltransferase (MGAT2) normally catalyses the transfer of a GlcNAc moiety onto the alpha,1,6 mannose of an alpha,1,4 branch of oligomannose N-glycans to form complex N-glycans (Tan et al. 1995). Defects in MGAT2 are associated with congenital disorder of glycosylation type IIa (MGAT2-CDG, CDG-2a; MIM:212066), a multisystem disorder caused by a defect in glycoprotein biosynthesis and characterised by under-glycosylated serum glycoproteins. Mutations that can cause MGAT2-CDG are S290F, H262R, C339*, N318D and K237N (Tan et al. 1996, Cormier-Daire et al. 2000, Alkuraya 2010, Alazami et al. 2012).
Where:
  (GlcNAc)3 (Man)3 (Asn)1 = N(4)-{beta-D-GlcNAc-(1->2)-alpha-D-Man-(1->3)-[alpha-D-Man-(1->6)]-beta-D-Man-(1->4)-beta-D-GlcNAc-(1->4)-beta-D-GlcNAc}-Asn residue
  UDP-GlcNAc = UDP-N-acetyl-alpha-D-glucosamine(2-)
  MGAT2 mutants = any of MGAT2 C339*, MGAT2 H262R, MGAT2 K237N, MGAT2 N318D, MGAT2 S290F
PMID: 11228641, 8808595, 20684000, 7635144, 22105986

Genes (1): MGAT2